Zake2021 - PBPK model of metformin in mice: single dose intavenous (BioModels BIOMD0000001039)

Organism: Mus sp.
Publication: PMID 33826656, doi:10.1371/journal.pone.0249594
Annotated as: NCIT:C38276

This model is supplementary material of publication "Physiologically based metformin pharmacokinetics model of mice and scale-up to humans for the estimation of concentrations in various tissues" by Darta Maija Zake, Linda Zaharenko, JanisKurlovics, Vitalijs Komasilovs, Egils Stalidzans and Janis Klovins.
This is a whole-body model representing the pharmacokinetics of metformin in the mouse body. The model is in the form of ordinary differential equations and describes metformin concentration in 20 compartments.
The model consists of 20 compartments (“Compartments” in COPASI model) describing various tissues or tissue sub-compartments and body fluids of metformin action (venous and arterial plasma, intestine, kidney, heart, fat, muscle, brain, lungs, stomach, liver, portal vein, remainder urine and feces). Body weight and the weight of all compartments is expressed as a volume in mL and for the calculations it is assumed that 1mL = 1g. The volumes of most compartments are calculated as a fraction of the body weight/volume, and the fractions are determined from literature data, the volumes of the stomach lumen and intestine lumen are fixed and do not change depending on the body weight. Similarly, the volume of external urine and feces is set to 1mL, but those are “volumeless” compartments as they are only necessary for the calculation of metformin amount, not concentration.
The model consists of 20 species (“Species” in COPASI model) that correspond to the metformin concentrations in the 20 compartments. The initial concentrations for all the species are 0 nmol/mL as metformin is not produced in the body and can only be detected after dose administration.
The model consists of 33 reactions – they describe the transport processes of metformin in the body. The reactions include local parameters that are involved only in that particular reaction and global parameters – parameters that are used in multiple reactions or are calculated depending on another parameter e.g. scale-up coefficients.
The model consists of 52 global quantities – parameters involved in multiple reactions or necessary for another parameter calculation:
1.Parameters describing metformin dose – either in peroral (Metformin Dose in Lumen in mg) or intravenous (Metformin Dose in Plasma in mg).
2.Parameter describing mice physiology – body weight (in mL), cardiac output, blood flow to different compartments described as Q”compartment_name” (for example Qliver describes blood flow to the liver compartment). Qgfr refers to the glomerular filtration rate.
3.Tissue:plasma partition coefficients (Ktp) that are necessary for the scale-up to humans.
4.Parameters involved in the calculation of metformin amount in mg, these parameters are named mg”Compartment_name” (for example mgLiver describes the metformin amount in mg in the liver tissues).
The time points of dose release are defined as “events” in COPASI and can be changed as necessary.
Time course simulations can be accessed through the section “Time Course” in this section the time duration and intervals can be changed. When time-course simulations are run three plots are created – Metformin amount in the 20 compartments, metformin concentrations in the compartments and reaction fluxes of all the reactions (see “Output Specifications” -> “Plots” to activate or deactivate plots). Also plotting the species result after 0.5 hours will reproduce the literature results.

Compartments: IntestineLumen (size 0.6) ; Liver (size 1.50975) ; KidneyPlasma (size 0.154) NCIT:C13356; Remainder (size 9.85875) NCIT:C37895; PlasmaVenous (size 1.03125) ; Urine (size 1) ; Feces (size 1) ; Heart (size 0.1375) ; Muscle (size 10.56) ; Brain (size 0.45375) ; Adipose (size 1.925) ; PlasmaArterial (size 0.34375) ; Lung (size 0.20075) ; PortalVein (size 0.1595) ; Stomach (size 0.165) ; IntestineEnterocytes (size 0.06875) BTO:0000398, BTO:0000648; KidneyTissue (size 0.154) NCIT:C12801; IntestineVascular (size 0.627) NCIT:C13311, BTO:0000648; StomachLumen (size 0.4) ; KidneyTubular (size 0.154) 

Species
- mLiver: in Liver; initial 0
- mKidneyPlasma: in KidneyPlasma; initial 0; NCIT:C13356
- mRemainder: in Remainder; initial 0; NCIT:C37895
- mPlasmaVenous: in PlasmaVenous; initial 10645.7
- mHeart: in Heart; initial 0
- mMuscle: in Muscle; initial 0
- mAdipose: in Adipose; initial 0
- mBrain: in Brain; initial 0
- mFeces: in Feces; initial 0
- mUrine: in Urine; initial 0
- mIntestineLumen: in IntestineLumen; initial 0
- mPlasmaArterial: in PlasmaArterial; initial 0
- mLung: in Lung; initial 0
- mPortalVein: in PortalVein; initial 0
- mStomach: in Stomach; initial 0
- mIntestineEnterocytes: in IntestineEnterocytes; initial 0; BTO:0000398; BTO:0000648
- mKidneyTissue: in KidneyTissue; initial 0; NCIT:C12801
- mIntestineVascular: in IntestineVascular; initial 0; NCIT:C13311; BTO:0000648
- mStomachLumen: in StomachLumen; initial 0
- mKidneyTubular: in KidneyTubular; initial 0

Reactions
1. 03.5. IntestineVascular -> PortalVein: mIntestineVascular => mPortalVein
   rate = Flow_from_organ(QIntestineVascular, mIntestineVascular / IntestineVascular, Ktp_IntestineVascular)
   GO:0015893
2. 06.3. Liver -> PlasmaVenous: mLiver => mPlasmaVenous
   rate = Flow_from_organ(QLiverOut, mLiver / Liver, Ktp_Liver)
   GO:0015893
3. 13.2. KidneyPlasma -> PlasmaVenous: mKidneyPlasma => mPlasmaVenous
   rate = Flow_from_organ(QKidney, mKidneyPlasma / KidneyPlasma, Ktp_Kidney)
   GO:0015893
4. 09.2. Muscle -> PlasmaVenous: mMuscle => mPlasmaVenous
   rate = Flow_from_organ(QMuscle, mMuscle / Muscle, Ktp_Muscle)
   GO:0015893
5. 12.2. Remainder -> PlasmaVenous: mRemainder => mPlasmaVenous
   rate = Flow_from_organ(QRemainder, mRemainder / Remainder, Ktp_Remainder)
   GO:0015893
6. 02. IntestineLumen -> Feces: mIntestineLumen => mFeces
   rate = k1 * mIntestineLumen / IntestineLumen
   with k1 = 0.177684
   GO:0015893
7. 13.1. PlasmaArterial -> KidneyPlasma: mPlasmaArterial => mKidneyPlasma
   rate = Flow(QKidney, mPlasmaArterial / PlasmaArterial)
   GO:0015893
8. 09.1. PlasmaArterial -> Muscle: mPlasmaArterial => mMuscle
   rate = Flow(QMuscle, mPlasmaArterial / PlasmaArterial)
   GO:0015893
9. 12.1. PlasmaArterial -> Remainder: mPlasmaArterial => mRemainder
   rate = Flow(QRemainder, mPlasmaArterial / PlasmaArterial)
   GO:0015893
10. 13.3. KidneyPlasma -> KidneyTubular: mKidneyPlasma => mKidneyTubular
   rate = Glomerular(mArterialPlasma__for_kidney, Qgfr)
   GO:0015893
11. 06.2. PortalVein -> Liver: mPortalVein => mLiver
   rate = Flow(QPortalVeinOut, mPortalVein / PortalVein)
   GO:0015893
12. 05.1. PlasmaArterial -> Stomach: mPlasmaArterial => mStomach
   rate = Flow(QStomach, mPlasmaArterial / PlasmaArterial)
   GO:0015893
13. 05.2. Stomach -> PortalVein: mStomach => mPortalVein
   rate = Flow_from_organ(QStomach, mStomach / Stomach, Ktp_Stomach)
   GO:0015893
14. 04. PlasmaArterial -> PortalVein: mPlasmaArterial => mPortalVein
   rate = Flow(QPortalVein, mPlasmaArterial / PlasmaArterial)
   GO:0015893
15. 03.1. PlasmaArterial -> IntestineVascular: mPlasmaArterial => mIntestineVascular
   rate = Flow(QIntestineVascular, mPlasmaArterial / PlasmaArterial)
   GO:0015893
16. 06.1. PlasmaArterial -> Liver: mPlasmaArterial => mLiver
   rate = Flow(QLiverArtery, mPlasmaArterial / PlasmaArterial)
   GO:0015893
17. 03.2. IntestineLumen -> IntestineEnterocytes (PMAT OCT3): mIntestineLumen => mIntestineEnterocytes
   rate = Henri_Michaelis_Menten__irreversible(mIntestineLumen / IntestineLumen, Km, V)
   with Km = 900, V = 1271
   GO:0015893
18. 03.4. IntestineLumen -> IntestineVascular (Saturable): mIntestineLumen => mIntestineVascular
   rate = Henri_Michaelis_Menten__irreversible(mIntestineLumen / IntestineLumen, Km, V)
   with Km = 60, V = 19.2
   GO:0015893
19. 03.3. IntestineEnterocytes -> IntestineVascular (OCT1): mIntestineEnterocytes => mIntestineVascular
   rate = Henri_Michaelis_Menten__irreversible(mIntestineEnterocytes / IntestineEnterocytes, Km, V)
   with Km = 12300, V = 495
   GO:0015893
20. 13.4. KidneyPlasma -> KidneyTissue: mKidneyPlasma => mKidneyTissue
   rate = Henri_Michaelis_Menten__irreversible(mKidneyPlasma / KidneyPlasma, Km, V)
   with Km = 1380, V = 87339.5
   GO:0015893
21. 13.5. KidneyTissue -> KidneyTubular: mKidneyTissue => mKidneyTubular
   rate = Henri_Michaelis_Menten__irreversible(mKidneyTissue / KidneyTissue, Km, V)
   with Km = 230, V = 3000
   GO:0015893
22. 01. StomachLumen  -> IntestineLumen: mStomachLumen => mIntestineLumen
   rate = k1 * mStomachLumen / StomachLumen
   with k1 = 3.16214
   GO:0015893
23. 07.2. Lung -> PlasmaArterial: mLung => mPlasmaArterial
   rate = Flow_from_organ(Cardiac_Output, mLung / Lung, Ktp_Lung)
   GO:0015893
24. 07.1. PlasmaVenous -> Lung: mPlasmaVenous => mLung
   rate = Flow(Cardiac_Output, mPlasmaVenous / PlasmaVenous)
   GO:0015893
25. 08.2. Brain -> PlasmaVenous: mBrain => mPlasmaVenous
   rate = Flow_from_organ(QBrain, mBrain / Brain, Ktp_Brain)
   GO:0015893
26. 08.1. PlasmaArterial -> Brain: mPlasmaArterial => mBrain
   rate = Flow(QBrain, mPlasmaArterial / PlasmaArterial)
   GO:0015893
27. 11.2. Heart -> PlasmaVenous: mHeart => mPlasmaVenous
   rate = Flow_from_organ(QHeart, mHeart / Heart, Ktp_Heart)
   GO:0015893
28. 11.1. PlasmaArterial -> Heart: mPlasmaArterial => mHeart
   rate = Flow(QHeart, mPlasmaArterial / PlasmaArterial)
   GO:0015893
29. 10.2. Adipose -> PlasmaVenous: mAdipose => mPlasmaVenous
   rate = Flow_from_organ(QAdipose, mAdipose / Adipose, Ktp_Adipose)
   GO:0015893
30. 10.1. PlasmaArterial -> Adipose: mPlasmaArterial => mAdipose
   rate = Flow(QAdipose, mPlasmaArterial / PlasmaArterial)
   GO:0015893
31. 13.6. KidneyTubular -> UrineExternal: mKidneyTubular => mUrine
   rate = k1 * mKidneyTubular / KidneyTubular
   with k1 = 1.6
   GO:0015893
32. 03.6. IntestineLumen -> IntestineEnterocytes (Diffusion): mIntestineLumen <=> mIntestineEnterocytes
   rate = k1 * mIntestineLumen / IntestineLumen - k2 * mIntestineEnterocytes / IntestineEnterocytes
   with k1 = 0.14, k2 = 0.14
   GO:0015893, NCIT:C82333
33. 03.7. IntestineLumen -> IntestineVascular (Diffusion): mIntestineLumen <=> mIntestineVascular
   rate = k1 * mIntestineLumen / IntestineLumen - k2 * mIntestineVascular / IntestineVascular
   with k1 = 0.26, k2 = 0.26
   GO:0015893, NCIT:C82333

Rules and equations
- mgUrine = 129.16 * mUrine / Urine * Compartment_5 / 1000000
- mgFeces = 129.16 * mFeces / Feces * Compartment_6 / 1000000
- Liver = ModelValue_1 * 0.0549
- KidneyPlasma = ModelValue_1 * 0.0056
- mgKidneyPlasma = 129.16 * mKidneyPlasma / KidneyPlasma * Compartment_2 / 1000000
- Remainder = ModelValue_1 * 0.3585
- mgRemainder = 129.16 * mRemainder / Remainder * Compartment_3 / 1000000
- PlasmaVenous = ModelValue_1 * 0.0375
- Heart = ModelValue_1 * 0.005
- mgHeart = 129.16 * mHeart / Heart * Compartment_7 / 1000000
- Muscle = ModelValue_1 * 0.384
- mgMuscle = 129.16 * mMuscle / Muscle * Compartment_8 / 1000000
- Brain = ModelValue_1 * 0.0165
- Adipose = ModelValue_1 * 0.07
- mgAdipose = 129.16 * mAdipose / Adipose * Compartment_10 / 1000000
- PlasmaArterial = ModelValue_1 * 0.0125
- Lung = ModelValue_1 * 0.0073
- PortalVein = ModelValue_1 * 0.0058
- mgPortalVein = 129.16 * mPortalVein / PortalVein * Compartment_13 / 1000000
- Stomach = ModelValue_1 * 0.006
- IntestineEnterocytes = ModelValue_1 * 0.0025
- mgIntestineEnterocytes = 129.16 * mIntestineEnterocytes / IntestineEnterocytes * Compartment_15 / 1000000
- KidneyTissue = ModelValue_1 * 0.0056
- IntestineVascular = ModelValue_1 * 0.0228
- KidneyTubular = ModelValue_1 * 0.0056
- mKidneySum = (Compartment_2 * mKidneyPlasma / KidneyPlasma + Compartment_16 * mKidneyTissue / KidneyTissue + Compartment_19 * mKidneyTubular / KidneyTubular) / (Compartment_2 + Compartment_16 + Compartment_19)
- QAdipose = ModelValue_3 * 0.005
- QBrain = ModelValue_3 * 0.033
- QHeart = ModelValue_3 * 0.066
- QKidney = ModelValue_3 * 0.091
- QMuscle = ModelValue_3 * 0.159
- QRemainder = ModelValue_3 * 0.411
- mgLiver = 129.16 * mLiver / Liver * Compartment_1 / 1000000
- mgIntestineLumen = 129.16 * mIntestineLumen / IntestineLumen * Compartment_0 / 1000000
- mgBrain = 129.16 * mBrain / Brain * Compartment_9 / 1000000
- mgKidneyTissues = 129.16 * Compartment_16 * mKidneyTissue / KidneyTissue / 1000000
- mgIntestineVascular = 129.16 * mIntestineVascular / IntestineVascular * Compartment_17 / 1000000
- mgStomachLumen = 129.16 * mStomachLumen / StomachLumen * Compartment_18 / 1000000
- mArterialPlasma__for_kidney = mPlasmaArterial / PlasmaArterial
- mgKidneyTubular = 129.16 * Compartment_19 * mKidneyTubular / KidneyTubular / 1000000
- mgKidneyTotal = mgKidneyPlasma + mgKidneyTissues + mgKidneyTubular
- mgIntestineTotal = mgIntestineEnterocytes + mgIntestineVascular
- mgPlasmaVenous = 129.16 * mPlasmaVenous / PlasmaVenous * Compartment_4 / 1000000
- mgPlasmaArterial = 129.16 * mPlasmaArterial / PlasmaArterial * Compartment_11 / 1000000
- mgLung = 129.16 * mLung / Lung * Compartment_12 / 1000000
- mgStomach = 129.16 * mStomach / Stomach * Compartment_14 / 1000000
- QLiverArtery = ModelValue_3 * 0.02
- QStomach = ModelValue_3 * 0.02
- QPortalVein = ModelValue_3 * 0.06
- QIntestineVascular = ModelValue_3 * 0.135
- QPortalVeinOut = ModelValue_35 + ModelValue_36 + ModelValue_37
- QLiverOut = ModelValue_47 + ModelValue_34
- mIntestineSum = (mIntestineEnterocytes / IntestineEnterocytes * Compartment_15 + Compartment_17 * mIntestineVascular / IntestineVascular) / (Compartment_15 + Compartment_17)

Functions
- Henri_Michaelis_Menten__irreversible(substrate, Km, V) = V * substrate / (Km + substrate)
- Glomerular(S, Flow) = S * Flow
- Flow(Q, S) = Q * S
- Flow_from_organ(Q, S, Ktp) = Q * S / Ktp

Parameters
Metformin_Dose_in_Lumen_in_mg (Metformin Dose in Lumen in mg) = 0 mg; Body_Weight (Body Weight) = 27.5 ml; Metformin_Dose_in_Plasma_in_mg (Metformin Dose in Plasma in mg) = 1.375 mg; Cardiac_Output (Cardiac Output) = 838.8 ml/h; Ktp_Liver = 5.5; Ktp_Brain = 0.8; Ktp_Adipose = 0.73; Ktp_Heart = 2.50009; Ktp_Kidney = 4.5; Ktp_Muscle = 4.1; Ktp_Remainder = 0.8; Ktp_Lung = 3
Ktp_Stomach = 3.2; Ktp_IntestineVascular = 4.6; Qgfr = 20; Compartment_10 (Initial for Adipose) = 1.925; Compartment_9 (Initial for Brain) = 0.45375; Compartment_6 (Initial for Feces) = 1; Compartment_7 (Initial for Heart) = 0.1375; Compartment_15 (Initial for IntestineEnterocytes) = 0.06875; Compartment_0 (Initial for IntestineLumen) = 0.6; Compartment_17 (Initial for IntestineVascular) = 0.627; Compartment_2 (Initial for KidneyPlasma) = 0.154; Compartment_16 (Initial for KidneyTissue) = 0.154
Compartment_19 (Initial for KidneyTubular) = 0.154; Compartment_1 (Initial for Liver) = 1.50975; Compartment_12 (Initial for Lung) = 0.20075; Compartment_8 (Initial for Muscle) = 10.56; Compartment_11 (Initial for PlasmaArterial) = 0.34375; Compartment_4 (Initial for PlasmaVenous) = 1.03125; Compartment_13 (Initial for PortalVein) = 0.1595; Compartment_3 (Initial for Remainder) = 9.85875; Compartment_18 (Initial for StomachLumen) = 0.4; Compartment_14 (Initial for Stomach) = 0.165; Compartment_5 (Initial for Urine) = 1; ModelValue_1 (Initial for Body Weight) = 27.5
ModelValue_3 (Initial for Cardiac Output) = 838.8; ModelValue_0 (Initial for Metformin Dose in Lumen in mg) = 0; ModelValue_37 (Initial for QIntestineVascular) = 113.238; ModelValue_34 (Initial for QLiverArtery) = 16.776; ModelValue_47 (Initial for QPortalVeinOut) = 180.342; ModelValue_36 (Initial for QPortalVein) = 50.328; ModelValue_35 (Initial for QStomach) = 16.776

Initial assignments
- mPlasmaVenous = 1000000 * Metformin_Dose_in_Plasma_in_mg / (129.16 * PlasmaVenous) * PlasmaVenous
- Compartment_10 = Adipose
- Compartment_9 = Brain
- Compartment_6 = Feces
- Compartment_7 = Heart
- Compartment_15 = IntestineEnterocytes
- Compartment_0 = IntestineLumen
- Compartment_17 = IntestineVascular
- Compartment_2 = KidneyPlasma
- Compartment_16 = KidneyTissue
- Compartment_19 = KidneyTubular
- Compartment_1 = Liver
- Compartment_12 = Lung
- Compartment_8 = Muscle
- Compartment_11 = PlasmaArterial
- Compartment_4 = PlasmaVenous
- Compartment_13 = PortalVein
- Compartment_3 = Remainder
- Compartment_18 = StomachLumen
- Compartment_14 = Stomach
- Compartment_5 = Urine
- ModelValue_1 = Body_Weight
- ModelValue_3 = Cardiac_Output
- ModelValue_0 = Metformin_Dose_in_Lumen_in_mg
- ModelValue_37 = QIntestineVascular
- ModelValue_34 = QLiverArtery
- ModelValue_47 = QPortalVeinOut
- ModelValue_36 = QPortalVein
- ModelValue_35 = QStomach

Events
- Oral at 0.001: when time > 0.001, set mStomachLumen = (1000000 * ModelValue_0 / (129.16 * Compartment_18) + mStomachLumen / StomachLumen) * StomachLumen